Organism: Moorella thermoacetica (strain ATCC 39073 / JCM 9320)

Sub-pathway: L-isoleucine from 2-oxobutanoate
Step 2 of 4: Ketol-acid reductoisomerase (NADP(+)), gene ilvC (Moth_1350), UniProt Q2RIS6, EC 1.1.1.86
  (2R)-2,3-dihydroxy-3-methylbutanoate + NADP(+) = (2S)-2-acetolactate + NADPH + H(+) [RHEA:22068]
  (2R,3R)-2,3-dihydroxy-3-methylpentanoate + NADP(+) = (S)-2-ethyl-2-hydroxy-3-oxobutanoate + NADPH + H(+) [RHEA:13493]
  Cofactors: Mg(2+)
  Function: Involved in the biosynthesis of branched-chain amino acids (BCAA). Catalyzes an alkyl-migration followed by a ketol-acid reduction of (S)-2-acetolactate (S2AL) to yield (R)-2,3-dihydroxy-isovalerate. In the isomerase reaction, S2AL is rearranged via a Mg-dependent methyl migration to produce 3-hydroxy-3-methyl-2-ketobutyrate (HMKB). In the reductase reaction, this 2-ketoacid undergoes a metal-dependent reduction by NADPH to yield (R)-2,3-dihydroxy-isovalerate.
  Evidence for the pathway: by sequence model
Step 3 of 4: Dihydroxy-acid dehydratase, gene ilvD (Moth_2259), UniProt Q2RG93, EC 4.2.1.9
  (2R)-2,3-dihydroxy-3-methylbutanoate => 3-methyl-2-oxobutanoate + H2O [RHEA:24809]
  (2R,3R)-2,3-dihydroxy-3-methylpentanoate => (S)-3-methyl-2-oxopentanoate + H2O [RHEA:27694]
  Cofactors: [2Fe-2S] cluster, Mg(2+)
  Function: Functions in the biosynthesis of branched-chain amino acids. Catalyzes the dehydration of (2R,3R)-2,3-dihydroxy-3-methylpentanoate (2,3-dihydroxy-3-methylvalerate) into 2-oxo-3-methylpentanoate (2-oxo-3-methylvalerate) and of (2R)-2,3-dihydroxy-3-methylbutanoate (2,3-dihydroxyisovalerate) into 2-oxo-3-methylbutanoate (2-oxoisovalerate), the penultimate precursor to L-isoleucine and L-valine, respectively.
  Evidence for the pathway: by sequence model

Pathway: L-isoleucine biosynthesis (amino-acid biosynthesis) in Moorella thermoacetica (strain ATCC 39073 / JCM 9320).
